Morphometric and Molecular Muscle Remodeling after Passive Stretching in Elderly Female Rats
Morphometric and Molecular Muscle Remodeling after Passive Stretching in Elderly Female Rats. Hilana Rickli Fiuza Martins, et al. Clinics (Sao Paulo). 2020;75:e1769. PMC7654957, F2

. Probable signaling pathways involved in the acute response to skeletal muscle stretching exercises. Stretching stimulus increases TNF-α immunostaining in soleus muscle, and TNF-α might activate the MAPK and NFκB pathways. The MAPK pathway can inhibit SMAD phosphorylation via TGF-β, inhibiting collagen type I immunostaining. Furthermore, TNF-α can inhibit the TGF-β receptor and hence, the TGF-β/SMAD pathway. In addition, MAPK may activate the metalloproteinases which are regulated by their inhibitors (TIMPs). TNF-α can also signal the NFκB pathways that might activate proteolysis through the ubiquitin-proteasome system. The blue dashed line represents sarcolemma. Gray lines represent extracellular matrix. Arrows: activation. Dashed arrows: inhibition. TNF-α: tumor necrosis factor-alpha. TGF-β: transforming growth factor-beta. NFkb: nuclear factor kappa B. MAPK: mitogen-activated protein kinase. SMAD: intracellular proteins that transduce extracellular signals from transforming growth factor beta ligands to the nucleus where they activate downstream gene transcription. ERK: extracellular signal-regulated kinases. JNK: Jun kinase. p38: p38 mitogen-activated protein kinase. MMP: matrix metalloproteinases. TIMP: Tissue inhibitors of metalloproteinases. EMC: extracellular matrix.

Possible Homo sapiens genes, matched automatically to the figure's text: TNF, SMAD1, SMAD2, SMAD5, SMAD6, SMAD9, SMAD3, SMAD4, SMAD7, NFKB1, NFKB2, REL, RELA, RELB, MAPK14, MAPK3, MAPK8, MAPK11, MAPK13, MAPK12, MAPK1, MAPK9, MAPK10, MAK, MMP9, MMP15, MMP16, MMP17, MMP19, MMP24, MMP28, MMP21, MMP1, MMP2, MMP3, MMP7, MMP8, MMP10, MMP11, MMP12, MMP13, MMP14, MMP23B, MMP20, MMP27, MMP25, TIMP1
